# TAI_TSA_DN

Organism: Arabidopsis thaliana
Source: PlantGSEA

Down-regulated by TSA (Table  3 PubmedID:16307366)

Histone acetylation is involved in the regulation of gene expression in plants and eukaryotes. Histone deacetylases (HDACs) are enzymes that catalyze the removal of acetyl groups from histones, which is associated with the repression of gene expression. To study the role of histone acetylation in the regulation of gene expression during seed germination, trichostatin A (TSA), a specific inhibitor of histone deacetylase, was used to treat imbibing Arabidopsis thaliana seeds. GeneChip arrays were used to show that TSA induces up-regulation of 45 genes and down-regulation of 27 genes during seed germination. Eight TSA-up-regulated genes were selected for further analysis ¨C RAB18, RD29B, atEM1, HSP70 and four late embryogenesis abundant protein genes (LEA). A gene expression time course shows that these eight genes are expressed at high levels in the dry seed and repressed upon seed imbibition at an exponential rate. In the presence of TSA, the onset of repression of the eight genes is not affected but the final level of repressed expression is elevated. Chromatin immunoprecipitation and HDAC assays show that there is a transient histone deacetylation event during seed germination at 1 day after imbibition, which serves as a key developmental signal that affects the repression of the eight genes.

Genes (29):
ABCI21 ACO1 ADF8 AT1G30870 AT1G52070 AT1G59960 AT2G17850 AT2G34080 AT2G41970 AT2G46490 AT4G22090 AT4G25790 AT4G33560 AT5G64100 EARLI1 ENODL14 FLA6 G3Pp2 GASA1 HB1 LOX1 LRX2 PPa3 PPa5 RAP2.11
RHS14 sks16 TUA5 VMA10

Authors: Liming Lai and Xijin Ge
Collection: Literature
